A compound

## Properties
  Formula: C40H56
  Exact mass: 536.4382
  Mol weight: 536.87

## Reactions
  9,9'-dicis-zeta-Carotene + 2 Quinone <=> this compound + 2 Hydroquinone (R07511, EC 1.3.5.6)
  this compound <=> Lycopene (R07512, EC 5.2.1.13)
  7,9,9'-tricis-Neurosporene + Quinone <=> this compound + Hydroquinone (R09658, EC 1.3.5.6)

## Pathways
  Carotenoid biosynthesis (map00906)
  Metabolic pathways (map01100)
  Biosynthesis of secondary metabolites (map01110)

## Modules
  beta-Carotene biosynthesis, GGAP => beta-carotene (M00097)

## Classification
  Lipids > PR  Prenol lipids > PR01 Isoprenoids > PR0107 C40 isoprenoids (tetraterpenes)

This compound is 7,9,7',9'-tetracis-Lycopene.
KEGG compound C15858
Also called: 7,9,7',9'-Tetra-cis-lycopene

## Cross-references
  PubChem: 47205178
  ChEBI: 62466
  LIPIDMAPS: LMPR01070403
  KNApSAcK: C00000909
  NIKKAJI: J276.706F
